TCF7: pathway-derived functional interactions
Reactome functional interaction network. Organism: Homo sapiens.

TCF7 acts on and is inhibited (-) by [activation, inhibition] POU5F1.
TCF7 is acted on by [expression control, shared input] TCF7L2.
TCF7 is acted on by [expression control] SRF.
TCF7 is functionally linked, without direction, to [same complex, same reaction, shared input] HDAC1, HINT1, SIN3A.
TCF7 is functionally linked, without direction, to [same complex, shared input] CTNNB1, NANOG, TBPL2.
TCF7 is functionally linked, without direction, to [same complex] TLE2.
TCF7 is functionally linked, without direction, to [same reaction] BMP4, FOXA1, FOXA2, MITF, TBXT, TEAD2, YAP1.
TCF7 is functionally linked, without direction, to [shared input] LEF1, TCF7L1.